a heme(III)-bound CcmE protein (cpd48653) in ModelSEED biochemistry

formula C40H38FeN7O5R2, charge 0; SMILES *[NH2+][C@@H](Cc1cncn1CCc1c(C)c2[n]3c1C=C1C(C)=C(C=C)C4=[N+]1[Fe-]31[n]3c(c(C)c(CCC(=O)[O-])c3=CC3=[N+]1C(=C2)C(C)=C3CCC(=O)[O-])=C4)C(*)=O

MetaCyc CcmE-Protein-Heme

Formed in:
- ATP + a CcmAB complex + a heme(III)-bound CcmCDE complex <=> ADP + Phosphate + a CcmABCD complex + a heme(III)-bound CcmE protein (rxn58031)
Consumed in:
- a heme(III)-bound CcmE protein + an apo-[c-type cytochrome]--CcmH disulfide <=> a CcmE-[c-type cytochrome--CcmH disulfide] complex (rxn57972)